ARP10 (SGD:S000002513)
GO-CAM causal activity model. Organism: Saccharomyces cerevisiae S288C.

Annotated activities:
- ARP10 acts in mitotic cell cycle [PMID 16291862]
- ARP10 has structural constituent of cytoskeleton [PMID 16291862]
Other statements:
- ARP10 (located in cytoplasm) [PMID 11011149]
- ARP10 (part of dynactin complex) [PMID 16291862]